# KSHV Kaposin to classical/Lectin pathway of complement cascade, C4b breakdown
KEGG network element N01527, Homo sapiens
Type: Pathogen

Definition:
C4b -- (CFI+KCP) -> C4d

Steps:
(1) C4b (Complement component 4b) is converted or moved to C4d (Complement component 4d) by (CFI+KCP) (CFI+ORF4).

Perturbants:
- K21649 (KCP)  ORF4; KSHV complement control protein

Metabolites:
- Complement component 4b (C22542)
- Complement component 4d (C22544)

Genes:
- CFI; complement factor I (GeneID 3426)

Network maps:
- Complement cascade (nt06513)

Pathways:
- Kaposi sarcoma-associated herpesvirus infection (hsa05167)

Diseases:
- Kaposi sarcoma (H00041)

References:
- Mark L et al. Kaposi's sarcoma-associated herpes virus complement control protein: KCP--complement inhibition and more. Mol Immunol 44:11-22 (2007) doi:10.1016/j.molimm.2006.06.018
- Spiller OB et al. Functional activity of the complement regulator encoded by Kaposi's sarcoma-associated herpesvirus. J Biol Chem 278:9283-9 (2003) doi:10.1074/jbc.m211579200
